7-hydroxymethyl chlorophyll A reductase (HCAR) (EC 1.17.7.2): catalytic mechanism

7-Hydroxymethyl chlorophyll (HCAR) is a member of the family of chlorophyll catabolic enzymes (CCEs). Its a reductase that catalyses one of the reactions in chlorophyll conversion. HCAR is required for the degradation of light-harvesting complexes and is necessary for efficient photosynthesis by balancing the chlorophyll A/B ratio. Specifically, its a protein containing both 4Fe-4S complexes and FAD cofactor that converts 7-hydroxymethyl chlorophyll (HMChl) a to chlorophyll A using ferredoxin for reduction of the substrate. HCAR catalyses the reduction of a hydroxymethyl group to a methyl group.
Reference protein: 7-hydroxymethyl chlorophyll a reductase, chloroplastic, HCAR (Q8GS60) of Arabidopsis thaliana (Mouse-ear cress)
Reaction: 7(1)-hydroxychlorophyll a(1-) (CHEBI:83377) + 2 hydron (CHEBI:15378) + 2 di-mu-sulfido-diiron(1+) (CHEBI:33738) => chlorophyll a(1-) (CHEBI:58416) + water (CHEBI:15377) + 2 di-mu-sulfido-diiron(2+) (CHEBI:33737)

Catalytic residues:
- Asp237 (Asp237 in PDB 5dqr chain D): proton acceptor, proton donor
- His417 (His417 in PDB 5dqr chain D): electrostatic stabiliser, metal ligand
- Glu262 (Glu262 in PDB 5dqr chain D): electrostatic stabiliser
- Gln332 (Gln332 in PDB 5dqr chain D): electrostatic stabiliser

Mechanism proposal 1 (rating 3 of 3): The 7-hydroxychlorophyll (HMChl) to chlorophyll A (ChlA) reaction is done by a mechanism in which protons coming from Asp237 and solution and electrons coming from ferrodoxin, through 2 4Fe-4S molecules and to an FAD molecule, are able to dehydrate and reduce the HMChl. Asp237 donates a proton to dehydrate the HMChl, this causes bond rearrangement in the chlorophyll structure and the formation of a double bond on the C atom that lost its hydroxyl group. The electron transfer then begins with an external ferrodoxin protein donating 2 electrons. These electrons pass over two 4Fe-4S molecules onto an FAD cofactor. FAD then donates these electrons to the methenyl group on the substrate, resulting in a methyl group.
Step 1. Asp237 protonates the OH group on the 7-hydroxychlorophyll a (HMChl). This causes a water molecule to leave HMChl. The substrate then goes through bond rearrangement and creates a double bond towards the carbon atom that lost its hydroxyl group to stabilise the molecule.
Step 2. Ferrodoxin donates a electron to the 4Fe-4S molecules which relay them to FAD. This process is stabilised by Gln332 and Glu262. The protonation from the bulk solvent is inferred.
Step 3. Ferrodoxin donates a second electron which is used to fully reduce FAD. Another proton from solution is used to stabilise the negative charge.
Step 4. The electrons gained by FAD are given to the chlorophyll substrate in the form of a hydride transfer. Asp237 is regenerated to its protonated state. The chlorophyll substrate undergoes some bond rearrangements to stabilise the added electrons.
Chemical components: inferred reaction step, overall product formed, hydride transfer, unimolecular elimination by the conjugate base, electron transfer, dehydration, radical formation, redox reaction, electron relay, overall reactant used, intramolecular rearrangement, proton transfer, radical termination
References: Crystal Structure and Catalytic Mechanism of 7-Hydroxymethyl Chlorophyll a Reductase. (PMID:27072131); doi:https://doi.org/10.1105/tpc.111.089714
